EC 3.2.1.179: gellan tetrasaccharide unsaturated glucuronosyl hydrolase (BRENDA)
Reaction: beta-D-4-deoxy-Delta4-GlcAp-(1->4)-beta-D-Glcp-(1->4)-alpha-L-Rhap-(1->3)-D-Glcp + H2O = 5-dehydro-4-deoxy-D-glucuronate + beta-D-Glcp-(1->4)-alpha-L-Rhap-(1->3)-D-Glcp
Class: Hydrolases > Glycosylases > Glycosidases, i.e. enzymes that hydrolyse O- and S-glycosyl compounds
Synonyms: CaUGL, CA_C0359, More, SagUGL, UGL, unsaturated glucuronyl hydrolase
MetaCyc pathways: chondroitin sulfate degradation I (bacterial); dermatan sulfate degradation I (bacterial); gellan degradation; hyaluronan degradation
BRENDA pathways: sulfated glycosaminoglycan metabolism

Mori, S.; Akao, S.; Miyake, O.; Nankai, H.; Hashimoto, W.; Mikami, B.; Murata, K. Crystallization and preliminary X-ray analysis of a novel unsaturated glucuronyl hydrolase from Bacillus sp. GL1 (2003), Acta Crystallogr. Sect. D, 59, 946-949.
Organisms: Bacillus sp. (in: Bacteria), Bacillus sp. (in: Bacteria) GL1
Protein: ugl (Q9RC92) [Bacillus sp. (in: Bacteria), Bacillus sp. (in: Bacteria) GL1]
Subunits: monomer (1 * 42000, SDS-PAGE) [Bacillus sp. (in: Bacteria)]
Molecular weight: 42000 Da (native gradient PAGE) [Bacillus sp. (in: Bacteria)]
pH optimum: 6 [Bacillus sp. (in: Bacteria)]
Temperature optimum: 45 °C [Bacillus sp. (in: Bacteria)]
Thermal stability: 50 °C (stable below) [Bacillus sp. (in: Bacteria)]
Crystal structure: crystallized at 20°C from a droplet containing 56% 2-methyl-2,4-pentanediol, 0.1 M NaCl, 0.1 M glycine/NaOH pH 8.2 and 0.1 M dithiothreitol using the hanging-drop vapour-diffusion method. The crystals are hexagonal and belonged to space group P6122 or P6522, with unit-cell parameters a = b = 102.8, c = 223.4 A. Diffraction data to 2.4 A are collected from a single crystal [Bacillus sp. (in: Bacteria)]

Hashimoto, W.; Kobayashi, E.; Nankai, H.; Sato, N.; Miya, T.; Kawai, S.; Murata, K. Unsaturated glucuronyl hydrolase of Bacillus sp. GL1: novel enzyme prerequisite for metabolism of unsaturated oligosaccharides produced by polysaccharide lyases (1999), Arch. Biochem. Biophys., 368, 367-374.
Organisms: Bacillus sp. (in: Bacteria), Bacillus sp. (in: Bacteria) GL1
Natural substrates and products: beta-D-4-deoxy-DELTA4,5-GlcAp-(1->4)-beta-D-Glcp-(1->4)-alpha-L-Rhap-(1->3)-beta-D-Glcp + H2O -> 4-deoxy-L-threo-5-hexosulose-uronate + beta-D-Glcp-(1->4)-alpha-L-Rhap-(1->3)-beta-D-Glcp (degradation of oligosaccharides with unsaturated uronic acid at the nonreducing terminal produced by polysaccharide lyases) [Bacillus sp. (in: Bacteria), Bacillus sp. (in: Bacteria) GL1]
Substrates and products: beta-D-4-deoxy-DELTA4,5-GlcAp-(1->3)-beta-D-GalNAc + H2O -> 4-deoxy-L-threo-5-hexosulose-uronate + beta-D-GalNAc (114% of the activity with beta-D-DELTA4,5-GlcAp-(1->4)-beta-D-Glcp-(1->4)-alpha-L-Rhap-(1->3)-beta-D-Glcp) [Bacillus sp. (in: Bacteria), Bacillus sp. (in: Bacteria) GL1]; beta-D-4-deoxy-DELTA4,5-GlcAp-(1->3)-beta-D-GalNAc6S + H2O -> 4-deoxy-L-threo-5-hexosulose-uronate + beta-D-GalNAc6S (25.5% of the activity with beta-D-DELTA4,5-GlcAp-(1->4)-beta-D-Glcp-(1->4)-alpha-L-Rhap-(1->3)-beta-D-Glcp) [Bacillus sp. (in: Bacteria), Bacillus sp. (in: Bacteria) GL1]; beta-D-4-deoxy-DELTA4,5-GlcAp-(1->3)-beta-D-GlcNAc + H2O -> 4-deoxy-L-threo-5-hexosulose-uronate + beta-D-GlcNAc (116% of the activity with beta-D-DELTA4,5-GlcAp-(1->4)-beta-D-Glcp-(1->4)-alpha-L-Rhap-(1->3)-beta-D-Glcp) [Bacillus sp. (in: Bacteria)]; beta-D-4-deoxy-DELTA4,5-GlcAp-(1->4)-beta-D-Glcp-(1->4)-alpha-L-Rhap-(1->3)-beta-D-Glcp + H2O -> 4-deoxy-L-threo-5-hexosulose-uronate + beta-D-Glcp-(1->4)-alpha-L-Rhap-(1->3)-beta-D-Glcp [Bacillus sp. (in: Bacteria), Bacillus sp. (in: Bacteria) GL1]; beta-D-4-deoxy-DELTA4,5-GlcAp2S-(1->3)-beta-D-GalNAc + H2O -> ? + beta-D-GalNAc (23.5% of the activity with beta-D-DELTA4,5-GlcAp-(1->4)-beta-D-Glcp-(1->4)-alpha-L-Rhap-(1->3)-beta-D-Glcp) [Bacillus sp. (in: Bacteria)]; the enzyme is specific for unsaturated glucuronides and inert to saturated glucuronides. The enzyme fails to liberate nitrophenol from p-nitrophenyl-beta-D-glucuronide. The enzyme prefers unsaturated chondroitin disaccharide without sulfate to those with sulfate [Bacillus sp. (in: Bacteria), Bacillus sp. (in: Bacteria) GL1]
Inhibitors (-): Ca2+ (1 mM, 46% inhibition) [Bacillus sp. (in: Bacteria)]; Co2+ (1 mM, 22% inhibition) [Bacillus sp. (in: Bacteria)]; Cu2+ (1 mM, 69% inhibition) [Bacillus sp. (in: Bacteria)]; Fe2+ (1 mM, 94% inhibition) [Bacillus sp. (in: Bacteria)]; Hg2+ (1 mM, 77% inhibition) [Bacillus sp. (in: Bacteria)]; Zn2+ (1 mM, 21% ihibition) [Bacillus sp. (in: Bacteria)]
Expression: up-regulated (induced in the bacterial cells grown on either gellan or xanthan. Expression levels of unsaturated glucuronyl hydrolase in the bacterium grown on gellan and xanthan are 20.7 and 16.4 mU/mg protein, respectively, while the bacterium grown in the glucose, pectin, or LB medium fails to produce the enzyme) [Bacillus sp. (in: Bacteria)]
Source tissue: culture condition:gellan-grown cell [Bacillus sp. (in: Bacteria)]
Subunits: monomer (1 * 42000, SDS-PAGE) [Bacillus sp. (in: Bacteria)]
Molecular weight: 42000 Da (gel filtration) [Bacillus sp. (in: Bacteria)]
pH optimum: 6-6.5 (sodium acetate buffer) [Bacillus sp. (in: Bacteria)]
Temperature optimum: 45 °C [Bacillus sp. (in: Bacteria)]
Temperature range: 30-55 °C (30°C: about 90% of maximal activity, 55°C: about 35% of maximal activity) [Bacillus sp. (in: Bacteria)]
Thermal stability: 50 °C (pH 7.0, 10 min, about 40% loss of activity) [Bacillus sp. (in: Bacteria)]
Cloning: expression in Escherichia coli [Bacillus sp. (in: Bacteria)]

Itoh, T.; Hashimoto, W.; Mikami, B.; Murata, K. Substrate recognition by unsaturated glucuronyl hydrolase from Bacillus sp. GL1 (2006), Biochem. Biophys. Res. Commun., 344, 253-262.
Organisms: Bacillus sp. (in: Bacteria), Bacillus sp. (in: Bacteria) GL1
Protein: ugl (Q9RC92) [Bacillus sp. (in: Bacteria), Bacillus sp. (in: Bacteria) GL1]
Substrates and products: beta-D-4-deoxy-DELTA-4,5-GlcAp-(1->4)-beta-D-Glcp-(1->4)-alpha-L-Rhap-(1->3)-beta-D-Glcp + H2O -> 4-deoxy-L-threo-5-hexosulose-uronate + beta-D-Glcp-(1->4)-alpha-L-Rhap-(1->3)-beta-D-Glcp (the enzyme strongly recognizes DELTA-4,5-GlcA at subsite -1 through the formation of hydrogen bonds and stacking interactions, and prefers N-acetyl-D-galactosamine and glucose rather than N-acetyl-D-glucosamine as a residue accommodated in subsite +1, due to the steric hindrance) [Bacillus sp. (in: Bacteria), Bacillus sp. (in: Bacteria) GL1]
Inhibitors (-): glycine [Bacillus sp. (in: Bacteria)]
Ki: 6.5 mM for glycine (pH 6.5, 30°C) [Bacillus sp. (in: Bacteria)]
Crystal structure: vapor diffusion method, demonstration of substrate recognition mechanism of the unsaturated glucuronyl hydrolase by determining the X-ray crystallographic structure of its substrate-enzyme complexes (D88N/DELTAGlcA-Glc-Pha-Glc and D99N/DELTAGlcA-GlcNAc). The tetrasaccharide-enzyme complex demonstrates that at least four subsites are present in the active pocket [Bacillus sp. (in: Bacteria)]
Names used: UGL [Bacillus sp. (in: Bacteria)]

Itoh, T.; Akao, S.; Hashimoto, W.; Mikami, B.; Murata, K. Crystal structure of unsaturated glucuronyl hydrolase, responsible for the degradation of glycosaminoglycan, from Bacillus sp. GL1 at 1.8 A resolution (2004), J. Biol. Chem., 279, 31804-31812.
Organisms: Bacillus sp. (in: Bacteria), Bacillus sp. (in: Bacteria) GL1
Protein: ugl (Q9RC92) [Bacillus sp. (in: Bacteria), Bacillus sp. (in: Bacteria) GL1]
Substrates and products: beta-D-4-deoxy-DELTA-4,5-GlcAp-(1->4)-beta-D-Glcp-(1->4)-alpha-L-Rhap-(1->3)-beta-D-Glcp + H2O -> 4-deoxy-L-threo-5-hexosulose-uronate + beta-D-Glcp-(1->4)-alpha-L-Rhap-(1->3)-beta-D-Glcp (enzyme activity is measured by monitoring the decrease in absorbance at 235 nm, corresponding to the loss of the C=C double bond of the substrate because the pyranose ring of the released DELTAGlcA readily opens so that it is nonenzymatically converted to alpha-keto acid through the loss of the double bond) [Bacillus sp. (in: Bacteria), Bacillus sp. (in: Bacteria) GL1]
KM: 0.06 mM for beta-D-4-deoxy-DELTA-4,5-GlcAp-(1->4)-beta-D-Glcp-(1->4)-alpha-L-Rhap-(1->3)-beta-D-Glcp (pH 6.5, 30°C, mutant enzyme E149N) [Bacillus sp. (in: Bacteria)]; 0.09 mM for beta-D-4-deoxy-DELTA-4,5-GlcAp-(1->4)-beta-D-Glcp-(1->4)-alpha-L-Rhap-(1->3)-beta-D-Glcp (pH 6.5, 30°C, wild-type enzyme) [Bacillus sp. (in: Bacteria)]; 0.2 mM for beta-D-4-deoxy-DELTA-4,5-GlcAp-(1->4)-beta-D-Glcp-(1->4)-alpha-L-Rhap-(1->3)-beta-D-Glcp (pH 6.5, 30°C, mutant enzyme E88N) [Bacillus sp. (in: Bacteria)]
kcat: 0.00057 s-1 for beta-D-4-deoxy-DELTA-4,5-GlcAp-(1->4)-beta-D-Glcp-(1->4)-alpha-L-Rhap-(1->3)-beta-D-Glcp (pH 6.5, 30°C, mutant enzyme E88N) [Bacillus sp. (in: Bacteria)]; 0.0059 s-1 for beta-D-4-deoxy-DELTA-4,5-GlcAp-(1->4)-beta-D-Glcp-(1->4)-alpha-L-Rhap-(1->3)-beta-D-Glcp (pH 6.5, 30°C, mutant enzyme E149N) [Bacillus sp. (in: Bacteria)]; 7.3 s-1 for beta-D-4-deoxy-DELTA-4,5-GlcAp-(1->4)-beta-D-Glcp-(1->4)-alpha-L-Rhap-(1->3)-beta-D-Glcp (pH 6.5, 30°C, wild-type enzyme) [Bacillus sp. (in: Bacteria)]
kcat/KM: 0.0029 mM-1 s-1 for beta-D-4-deoxy-DELTA-4,5-GlcAp-(1->4)-beta-D-Glcp-(1->4)-alpha-L-Rhap-(1->3)-beta-D-Glcp (pH 6.5, 30°C, mutant enzyme E88N) [Bacillus sp. (in: Bacteria)]; 0.098 mM-1 s-1 for beta-D-4-deoxy-DELTA-4,5-GlcAp-(1->4)-beta-D-Glcp-(1->4)-alpha-L-Rhap-(1->3)-beta-D-Glcp (pH 6.5, 30°C, mutant enzyme E149N) [Bacillus sp. (in: Bacteria)]; 81 mM-1 s-1 for beta-D-4-deoxy-DELTA-4,5-GlcAp-(1->4)-beta-D-Glcp-(1->4)-alpha-L-Rhap-(1->3)-beta-D-Glcp (pH 6.5, 30°C, wild-type enzyme) [Bacillus sp. (in: Bacteria)]
Specific activity: enzyme activity is measured by monitoring the decrease in absorbance at 235 nm, corresponding to the loss of the C=C double bond of the substrate because the pyranose ring of the released DELTAGlcA readily opens so that it is nonenzymatically converted to alpha-keto acid through the loss of the double bond [Bacillus sp. (in: Bacteria)]
Function: nnnnnn [Bacillus sp. (in: Bacteria)]
Variants: D149N (almost inactive mutant enzyme, kcat/Km is significantly lower than that of the wild-type enzyme for gellan tetrasaccharide) [Bacillus sp. (in: Bacteria)]; D88N (almost inactive mutant enzyme, kcat/Km is significantly lower than that of the wild-type enzyme for gellan tetrasaccharide) [Bacillus sp. (in: Bacteria)]
Subunits: monomer [Bacillus sp. (in: Bacteria)]
pH optimum: 6.5 (assay at) [Bacillus sp. (in: Bacteria)]
Temperature optimum: 30 °C (assay at) [Bacillus sp. (in: Bacteria)]
Crystal structure: sitting-drop vapor duffusion method, X-ray crystallographic structure of the enzyme at 1.8 A resolution [Bacillus sp. (in: Bacteria)]
Names used: UGL (ambiguous) [Bacillus sp. (in: Bacteria)]; unsaturated glucuronyl hydrolase (ambiguous) [Bacillus sp. (in: Bacteria)]

Itoh, T.; Hashimoto, W.; Mikami, B.; Murata, K. Crystal structure of unsaturated glucuronyl hydrolase complexed with substrate: molecular insights into its catalytic reaction mechanism (2006), J. Biol. Chem., 281, 29807-29816.
Organisms: Bacillus sp. (in: Bacteria), Bacillus sp. (in: Bacteria) GL1
Protein: ugl (Q9RC92) [Bacillus sp. (in: Bacteria), Bacillus sp. (in: Bacteria) GL1]
Crystal structure: crystals are obtained by using hanging drop vapor diffusion and microseeding, wild-type enzyme, mutant enzyme D88N and mutant enzyme D88N in complex with beta-D-4-deoxy-DELTA4,5-GlcAp-(1->3)-beta-D-GalNAc [Bacillus sp. (in: Bacteria)]
Names used: UGL [Bacillus sp. (in: Bacteria)]

Nakamichi, Y.; Maruyama, Y.; Mikami, B.; Hashimoto, W.; Murata, K. Structural determinants in streptococcal unsaturated glucuronyl hydrolase for recognition of glycosaminoglycan sulfate groups (2011), J. Biol. Chem., 286, 6262-6271.
Organisms: Bacillus sp. (in: Bacteria), Bacillus sp. (in: Bacteria) GL1
Protein: ugl (Q9RC92) [Bacillus sp. (in: Bacteria), Bacillus sp. (in: Bacteria) GL1]
Substrates and products: beta-D-4-deoxy-DELTA4,5-GlcAp-(1->3)-beta-D-GalNAc + H2O -> 4-deoxy-L-threo-5-hexosulose-uronate + beta-D-N-acetylgalactosamine [Bacillus sp. (in: Bacteria), Bacillus sp. (in: Bacteria) GL1]; beta-D-4-deoxy-DELTA4,5-GlcAp-(1->3)-beta-D-GalNAc6S + H2O -> 4-deoxy-L-threo-5-hexosulose-uronate + beta-D-N-acetylgalactosamine-6-O-sulfate (kcat/Km is 8% of the kcat/KM value for the unsulfated substrate beta-D-4-deoxy-DELTA4,5-GlcAp-(1->3)-beta-D-GalNAc) [Bacillus sp. (in: Bacteria), Bacillus sp. (in: Bacteria) GL1]
KM: 0.381 mM for beta-D-4-deoxy-DELTA4,5-GlcAp-(1->3)-beta-D-GalNAc (pH 7.5, 30°C, wild-type enzyme) [Bacillus sp. (in: Bacteria)]; 0.504 mM for beta-D-4-deoxy-DELTA4,5-GlcAp-(1->3)-beta-D-GalNAc (pH 7.5, 30°C, mutant enzyme G342S) [Bacillus sp. (in: Bacteria)]; 0.566 mM for beta-D-4-deoxy-DELTA4,5-GlcAp-(1->3)-beta-D-GalNAc (pH 7.5, 30°C, mutant enzyme K370I) [Bacillus sp. (in: Bacteria)]; 0.861 mM for beta-D-4-deoxy-DELTA4,5-GlcAp-(1->3)-beta-D-GalNAc (pH 7.5, 30°C, mutant enzyme H339S) [Bacillus sp. (in: Bacteria)]; 2.2 mM for beta-D-4-deoxy-DELTA4,5-GlcAp-(1->3)-beta-D-GalNAc6S (pH 7.5, 30°C, mutant enzyme K370I) [Bacillus sp. (in: Bacteria)]; 7 mM for beta-D-4-deoxy-DELTA4,5-GlcAp-(1->3)-beta-D-GalNAc6S (pH 7.5, 30°C, mutant enzyme G342S) [Bacillus sp. (in: Bacteria)]; 7.19 mM for beta-D-4-deoxy-DELTA4,5-GlcAp-(1->3)-beta-D-GalNAc6S (pH 7.5, 30°C, mutant enzyme H339S) [Bacillus sp. (in: Bacteria)]; 18.6 mM for beta-D-4-deoxy-DELTA4,5-GlcAp-(1->3)-beta-D-GalNAc6S (pH 7.5, 30°C, wild-type enzyme) [Bacillus sp. (in: Bacteria)]
kcat: 14.1 s-1 for beta-D-4-deoxy-DELTA4,5-GlcAp-(1->3)-beta-D-GalNAc (pH 7.5, 30°C, wild-type enzyme) [Bacillus sp. (in: Bacteria)]; 16.9 s-1 for beta-D-4-deoxy-DELTA4,5-GlcAp-(1->3)-beta-D-GalNAc (pH 7.5, 30°C, mutant enzyme H339S) [Bacillus sp. (in: Bacteria)]; 18.2 s-1 for beta-D-4-deoxy-DELTA4,5-GlcAp-(1->3)-beta-D-GalNAc (pH 7.5, 30°C, mutant enzyme G342S) [Bacillus sp. (in: Bacteria)]; 20.9 s-1 for beta-D-4-deoxy-DELTA4,5-GlcAp-(1->3)-beta-D-GalNAc6S (pH 7.5, 30°C, mutant enzyme G342S) [Bacillus sp. (in: Bacteria)]; 23.8 s-1 for beta-D-4-deoxy-DELTA4,5-GlcAp-(1->3)-beta-D-GalNAc (pH 7.5, 30°C, mutant enzyme K370I) [Bacillus sp. (in: Bacteria)]; 24.5 s-1 for beta-D-4-deoxy-DELTA4,5-GlcAp-(1->3)-beta-D-GalNAc6S (pH 7.5, 30°C, mutant enzyme H339S) [Bacillus sp. (in: Bacteria)]; 39.8 s-1 for beta-D-4-deoxy-DELTA4,5-GlcAp-(1->3)-beta-D-GalNAc6S (pH 7.5, 30°C, mutant enzyme K370I) [Bacillus sp. (in: Bacteria)]; 54.9 s-1 for beta-D-4-deoxy-DELTA4,5-GlcAp-(1->3)-beta-D-GalNAc6S (pH 7.5, 30°C, wild-type enzyme) [Bacillus sp. (in: Bacteria)]
kcat/KM: 2.95 mM-1 s-1 for beta-D-4-deoxy-DELTA4,5-GlcAp-(1->3)-beta-D-GalNAc6S (pH 7.5, 30°C, wild-type enzyme) [Bacillus sp. (in: Bacteria)]; 2.99 mM-1 s-1 for beta-D-4-deoxy-DELTA4,5-GlcAp-(1->3)-beta-D-GalNAc6S (pH 7.5, 30°C, mutant enzyme G342S) [Bacillus sp. (in: Bacteria)]; 3.41 mM-1 s-1 for beta-D-4-deoxy-DELTA4,5-GlcAp-(1->3)-beta-D-GalNAc6S (pH 7.5, 30°C, mutant enzyme H339S) [Bacillus sp. (in: Bacteria)]; 18.1 mM-1 s-1 for beta-D-4-deoxy-DELTA4,5-GlcAp-(1->3)-beta-D-GalNAc6S (pH 7.5, 30°C, mutant enzyme K370I) [Bacillus sp. (in: Bacteria)]; 19.6 mM-1 s-1 for beta-D-4-deoxy-DELTA4,5-GlcAp-(1->3)-beta-D-GalNAc (pH 7.5, 30°C, mutant enzyme H339S) [Bacillus sp. (in: Bacteria)]; 36.1 mM-1 s-1 for beta-D-4-deoxy-DELTA4,5-GlcAp-(1->3)-beta-D-GalNAc (pH 7.5, 30°C, mutant enzyme G342S) [Bacillus sp. (in: Bacteria)]; 36.8 mM-1 s-1 for beta-D-4-deoxy-DELTA4,5-GlcAp-(1->3)-beta-D-GalNAc (pH 7.5, 30°C, wild-type enzyme) [Bacillus sp. (in: Bacteria)]; 42 mM-1 s-1 for beta-D-4-deoxy-DELTA4,5-GlcAp-(1->3)-beta-D-GalNAc (pH 7.5, 30°C, mutant enzyme K370I) [Bacillus sp. (in: Bacteria)]
Variants: G342S (kcat/KM for beta-D-4-deoxy-DELTA4,5-GlcAp-(1->3)-beta-D-GalNAc6S is similar to the wild-type value, kcat/Km for beta-D-4-deoxy-DELTA4,5-GlcAp-(1->3)-beta-D-GalNAc is similar to wild-type value) [Bacillus sp. (in: Bacteria)]; H339S (kcat/KM for beta-D-4-deoxy-DELTA4,5-GlcAp-(1->3)-beta-D-GalNAc6S is 1.2fold higher than the kcat/Km-value for the wild-type enzyme, kcat/Km for beta-D-4-deoxy-DELTA4,5-GlcAp-(1->3)-beta-D-GalNAc is 53% of the wild-type value) [Bacillus sp. (in: Bacteria)]; I344K (kcat/KM for beta-D-4-deoxy-DELTA4,5-GlcAp-(1->3)-beta-D-GalNAc6S is 6.1fold higher than the wild-type value, kcat/Km for beta-D-4-deoxy-DELTA4,5-GlcAp-(1->3)-beta-D-GalNAc is similar to the wild-type value) [Bacillus sp. (in: Bacteria)]
pH optimum: 7.5 (assay at) [Bacillus sp. (in: Bacteria)]
Temperature optimum: 30 °C (assay at) [Bacillus sp. (in: Bacteria)]
Cloning: expression in Escherichia coli [Bacillus sp. (in: Bacteria)]
Names used: UGL [Bacillus sp. (in: Bacteria)]

Germane, K.L.; Servinsky, M.D.; Gerlach, E.S.; Sund, C.J.; Hurley, M.M. Structural analysis of Clostridium acetobutylicum ATCC 824 glycoside hydrolase from CAZy family GH105 (2015), Acta Crystallogr. Sect. F, 71, 1100-1108 .
Organisms: Clostridium acetobutylicum
Protein: CA_C0359 (Q97M41)
Natural substrates and products: beta-D-4-deoxy-Delta4-GlcAp-(1->4)-beta-D-Glcp-(1->4)-alpha-L-Rhap-(1->3)-D-Glcp + H2O -> 5-dehydro-4-deoxy-D-glucuronate + beta-D-Glcp-(1->4)-alpha-L-Rhap-(1->3)-D-Glcp
Substrates and products: the degradation of the polygalacturonan (PGA) and rhamnogalacturonan-I (RG-I) backbones of pectin. In both instances the unsaturated GalA may spontaneously open to 4-deoxy-L-threo-5-hexosulose-uronate, reaction pathways, overview. The suggested mechanism for both families, the unsaturated rhamnogalacturonyl hydrolase (EC 3.2.1.172) and the unsaturated glucuronyl hydrolase (EC 3.2.1.179), requires hydration at the C=C bond of the unsaturated sugar, resulting in glycosidic cleavage. Substrate specificity in the GH105 family correlates with the loops surrounding the active site
Function: evolution (Clostridium acetobutylicum ATCC 824 gene CA_C0359 encodes a putative unsaturated rhamnogalacturonyl hydrolase (URH) with distant amino-acid sequence homology to YteR of Bacillus subtilis strain 168. YteR, like other URHs, has core structural homology to unsaturated glucuronyl hydrolases, but hydrolyzes the unsaturated disaccharide derivative of rhamnogalacturonan I. There is a conserved aspartic acid residue in both structures, which has been shown to be important for hydration of the C=C bond during the release of unsaturated galacturonic acid by YteR. A surface electrostatic potential comparison of CA_C0359 and proteins from CAZy families GH88 and GH105 reveals the make-up of the active site to be a combination of the unsaturated rhamnogalacturonyl hydrolase (EC 3.2.1.172) and the unsaturated glucuronyl hydrolase (EC 3.2.1.179) from Bacillus subtilis strain 168. Structural and electrostatic comparisons suggest that the enzyme may have a slightly different substrate specificity from that of YteR); substrate-bound enzyme structure modeling, overview
Expression: up-regulated (the enzyme expression is induced threefold and sixfold during growth on pectin and polygalacturonic acid, respectively, when compared with growth on glucose)
Source tissue: the enzyme expression is induced threefold and sixfold during growth on pectin and polygalacturonic acid, respectively, when compared with growth on glucose
Subunits: the protein adopts a six-(alpha/alpha)-hairpin barrel fold with a small two-stranded beta-sheet and helix overlaying the end of the barrel near the active pocket. The CA_C0359 structure closely adopts the fold of family GH105 proteins
Crystal structure: partially purified recombinnat enzyme, hanging-drop vapor-diffusion method, mixing 0.002 ml 7.5 mg/ml protein solution with 0.002 ml reservoir solution consisting of 0.1 M Tris, pH 7.75, 16% w/v PEG 4000, 21°C, X-ray diffraction structure determination and analysis at 1.6 A resolution, modelling
Cloning: gene CA_C0359, recombinant expression of the intein-fused enzyme in Escherichia coli strain BL21(DE3), subcloning in Escherichia coli TOP10, transcriptional analysis using quantitative PCR
Purification: recombinant enzyme from Escherichia coli strain BL21(DE3) by ultrafiltration and gel filtration
Names used: CaUGL; CA_C0359; cf. EC 3.2.1.172; UGL; unsaturated glucuronyl hydrolase

Nakamichi, Y.; Oiki, S.; Mikami, B.; Murata, K.; Hashimoto, W. Conformational change in the active site of streptococcal unsaturated glucuronyl hydrolase through site-directed mutagenesis at Asp-115 (2016), Protein J., 35, 300-309 .
Organisms: Streptococcus agalactiae
Protein: A0A0E1EQ72
Reaction and mechanism: beta-D-4-deoxy-Delta4-GlcAp-(1->4)-beta-D-Glcp-(1->4)-alpha-L-Rhap-(1->3)-D-Glcp + H2O = 5-dehydro-4-deoxy-D-glucuronate + beta-D-Glcp-(1->4)-alpha-L-Rhap-(1->3)-D-Glcp (the enzyme triggers a hydration reaction acting on the C-C double bond between the C-4 and C-5 positions of the unsaturated uronic acid residue in GAG disaccharide using the catalytic Asp residue (Asp-II) as a general acid and base catalyst to protonate the C-4 atom of unsaturated uronic acid residue and to deprotonate the water molecule. The deprotonated water molecule attacks the C-5 atom of the unsaturated uronic acid residue to yield unstable hemiketal, followed by its spontaneous conversion to 4-deoxy-L-threo-5-hexosulose-uronic acid and an amino sugar via hemiacetal formation and cleavage of the glycoside bond)
Natural substrates and products: beta-D-4-deoxy-Delta4-GlcAp-(1->4)-beta-D-Glcp-(1->4)-alpha-L-Rhap-(1->3)-D-Glcp + H2O -> 5-dehydro-4-deoxy-D-glucuronate + beta-D-Glcp-(1->4)-alpha-L-Rhap-(1->3)-D-Glcp
Substrates and products: glycosaminoglycans such as hyaluronan and heparin are depolymerized by polysaccharide lyase and the resulting unsaturated disaccharides are degraded to unsaturated uronic acids and amino sugars by enzyme UG, reaction mechanism of UGL, overview. Gellan gum, xanthan gum, hyaluronan, chondroitin sulfate C, and heparin are used as glucuronate-containing polysaccharides. SagUGL preferentially degrades unsaturated hyaluronan and chondroitin sulfate disaccharides with 1,3-glycosidic bonds
Inhibitors (-): chondroitin sulfate C (20% inhibition of enzyme SagUGL); glycine (over 95% inhibition); hyaluronan (24% inhibition of enzyme SagUGL); poor effects by gellan, xanthan, and heparin
Function: malfunction (SagUGL mutants D115N and D115N/K370S show negligible enzyme activity. The side chain of Asn115 is drastically shifted in both mutants owing to the interaction with several residues, including Asp175, by formation of hydrogen bonds. This interaction between Asn115 and Asp175 probably prevents the mutants from triggering the enzyme reaction using Asp175 as an acid catalyst); two Asp residues, Asp115 and Asp175 of Streptococcus agalactiae UGL (SagUGL), are completely conserved in other bacterial UGLs, one of which (Asp175 of SagUGL) acts as a general acid and base catalyst. The other Asp (Asp115 of SagUGL) also affects the enzyme activity
Variants: D115N (site-directed mutagenesis, the mutant shows only negligible enzyme activity); D115N/K370S (site-directed mutagenesis, the mutant shows only negligible enzyme activity)
Crystal structure: purified recombinant enzyme mutants D115N and D115N/K370S, sitting drop vapor diffusion, 20 mg/ml and 40 mg/ml protein solution, respectively, is mixed with an equal volumes of reservoir solution. The reservoir solution for mutant D115N crystallization contains 1.5 M ammonium sulfate and 0.1 M Tris-HCl, pH 9.0, D115N crystals are grown at 20°C for a week. The reservoir solution for mutant D115N/K370S crystallization contains 40% ethylene glycol, 0.5 mM dithiothreitol, and 0.1 M Tris-HCl, pH 7.0, D115N/K370S is crystallized at 20°C for 2 months. X-ray diffraction structure determination and analysis at 2.00 A and 1.79 A resolution, respectively
Cloning: gene ugl, recombinant expression of wild-type enzyme and enzyme mutants in Escherichia coli strain HMS174(DE3)pLysS
Purification: recombinant wild-type enzyme and enzyme mutants from Escherichia coli strain HMS174(DE3)pLysS
Names used: SagUGL; UGL; unsaturated glucuronyl hydrolase